Reaction: UDP + Diglucosyl-1,2 dipalmitoylglycerol = UDP-alpha-D-glucose + Monoglucosyl-1,2 dipalmitoylglycerol
Not balanced or not checked.
Compounds:
- UDP (MNXM1102128; chebi:58223), C9H11N2O12P2, charge -3, SMILES O=C1C=CN([C@@H]2O[C@H](COP(=O)([O-])OP(=O)([O-])[O-])[C@@H](O)[C@H]2O)C(=O)N1
- Diglucosyl-1,2 dipalmitoylglycerol (MNXM6247; seedM:cpd15728)
- UDP-alpha-D-glucose (MNXM1364019; chebi:58885), C15H22N2O17P2, charge -2, SMILES O=C1C=CN([C@@H]2O[C@H](COP(=O)([O-])OP(=O)([O-])O[C@H]3O[C@H](CO)[C@@H](O)[C@H](O)[C@H]3O)[C@@H](O)[C@H]2O)C(=O)N1
- Monoglucosyl-1,2 dipalmitoylglycerol (MNXM7542; seedM:cpd15737)

The same reaction in each source database:
- ModelSEED: UDP-glucose + Monoglucosyl-1,2 dipalmitoylglycerol = UDP + Diglucosyl-1,2 dipalmitoylglycerol

Names: palmitoyl-UDP-glucosyltransferase (diglucosyl)

Source identifiers: ModelSEED rxn10271
MetaNetX MNXR144700
